A mathematical model

Component membrane
  values: V = -83.53 millivolt, R = 8.3143 joule per mole kelvin, T = 310 kelvin, F = 96.4867 coulomb per millimole, Cm = 100 picoF, i_stim = -2900 picoA per picoF, stim_period = 1000 millisecond, stim_duration = 1 millisecond, stim_amplitude = -2900 picoA per picoF
  d(V)/dtime = (-(i_Na + i_K1 + i_to + i_Kur_d + i_Kr + i_Ks + i_Ca + i_Cl_Ca + i_p_Ca + i_NaCa + i_NaK + i_B_Na + i_B_Ca + i_stim)) / Cm
Component fast_sodium_current
  values: g_Na = 7.8 nanoS per picoF
  i_Na = g_Na * m^3 * h * j * (V - E_Na)
  E_Na = R * T / F * ln(Na_o / Na_i)
Component fast_sodium_current_m_gate
  values: m = 0.001972
  alpha_m = 0.32 * (V + 47.13) / (1 - exp((-0.1) * (V + 47.13)))
  beta_m = 0.08 * exp(V / (-11))
  d(m)/dtime = alpha_m * (1 - m) - beta_m * m
Component fast_sodium_current_h_gate
  values: h = 0.9791
  alpha_h = {0.135 * exp((V + 80) / (-6.8)) if V < -40; otherwise 0}
  beta_h = {3.56 * exp(0.079 * V) + 310000 * exp(0.35 * V) if V < -40; otherwise 1 / (0.13 * (1 + exp((V + 10.66) / (-11.1))))}
  d(h)/dtime = alpha_h * (1 - h) - beta_h * h
Component fast_sodium_current_j_gate
  values: j = 0.9869
  alpha_j = {((-127140) * exp(0.2444 * V) - 3.474e-05 * exp((-0.04391) * V)) / (1 + exp(0.311 * (V + 79.23))) * (V + 37.78) if V < -40; otherwise 0}
  beta_j = {0.1212 * exp((-0.01052) * V) / (1 + exp((-0.1378) * (V + 40.14))) if V < -40; otherwise 0.3 * exp((-2.535e-07) * V) / (1 + exp((-0.1) * (V + 32)))}
  d(j)/dtime = alpha_j * (1 - j) - beta_j * j
Component time_independent_potassium_current
  values: g_K1 = 0.15 nanoS per picoF
  i_K1 = g_K1 * (V - E_K) / (1 + exp(0.07 * (V + 80)))
  E_K = R * T / F * ln(K_o / K_i)
Component transient_outward_K_current
  values: g_to = 0.19824 nanoS per picoF
  i_to = g_to * oa^3 * oi * (V - E_K)
Component transient_outward_K_current_oa_gate
  values: oa = 0.07164
  d(oa)/dtime = (oa_infinity - oa) / tau_oa
  alpha_oa = 0.65 * (exp((V + 18) / (-8.5)) + exp((V - 16) / (-59)))^(-1)
  beta_oa = 1.2 * (2.2 + exp((V + 75) / 18))^(-1)
  tau_oa = (alpha_oa + beta_oa)^(-1)
  oa_infinity = (1 + exp((V + 0.5) / (-10.5)))^(-1 / 3)
Component transient_outward_K_current_oi_gate
  values: oi = 0.998
  d(oi)/dtime = (oi_infinity - oi) / tau_oi
  alpha_oi = (6.2 + exp((V + 105.2) / 9.85))^(-1)
  beta_oi = (7.54 + exp((V - 8.89) / (-12.87)))^(-1)
  tau_oi = (alpha_oi + beta_oi)^(-1)
  oi_infinity = (1 + exp((V + 43.377) / 6.45))^(-1)
Component ultrarapid_delayed_rectifier_K_current
  i_Kur_d = g_Kur_d * ua^3 * ui * (V - E_K)
  g_Kur_d = 0.00855 + 0.0779 / (1 + exp((V + 11) / (-16)))
Component ultrarapid_delayed_rectifier_K_current_ua_gate
  values: ua = 0.05869
  d(ua)/dtime = (ua_infinity - ua) / tau_ua
  alpha_ua = 1.47 * (exp((V + 33.2) / (-30.63)) + exp((V - 27.6) / (-30.65)))^(-1)
  beta_ua = 0.42 * (exp((V + 26.64) / 2.49) + exp((V + 44.41) / 20.36))^(-1)
  tau_ua = (alpha_ua + beta_ua)^(-1)
  ua_infinity = (1 + exp((V + 2.81) / (-9.49)))^(-1 / 3)
Component ultrarapid_delayed_rectifier_K_current_ui_gate
  values: ui = 0.9987
  d(ui)/dtime = (ui_infinity - ui) / tau_ui
  alpha_ui = (21 + exp((V - 185) / (-28)))^(-1)
  beta_ui = exp((V - 158) / 16)
  tau_ui = (alpha_ui + beta_ui)^(-1)
  ui_infinity = (1 + exp((V - 99.45) / 27.48))^(-1)
Component rapid_delayed_rectifier_K_current
  values: g_Kr = 0.06984 nanoS per picoF
  i_Kr = g_Kr * xr * (0.07 + 0.58 / (1 + exp((V + 15) / 22.4))) * (V - E_K)
Component rapid_delayed_rectifier_K_current_xr_gate
  values: xr = 7.433e-07
  d(xr)/dtime = (xr_infinity - xr) / tau_xr
  alpha_xr = 0.04 * (V - 248) / (1 - exp((V - 248) / (-28)))
  beta_xr = 0.028 * (V + 163) / (exp((V + 163) / 21) - 1)
  tau_xr = (alpha_xr + beta_xr)^(-1)
  xr_infinity = (1 + exp((V + 7.654) / (-5.377)))^(-1)
Component slow_delayed_rectifier_K_current
  values: g_Ks = 0.0561 nanoS per picoF
  i_Ks = g_Ks * xs^2 * (V - E_K)
Component slow_delayed_rectifier_K_current_xs_gate
  values: xs = 0.01791
  d(xs)/dtime = (xs_infinity - xs) / tau_xs
  alpha_xs = 1e-05 * (V + 28.5) / (1 - exp((V + 28.5) / (-115)))
  beta_xs = 0.00023 * (V + 28.5) / (exp((V + 28.5) / 3.3) - 1)
  tau_xs = (alpha_xs + beta_xs)^(-1)
  xs_infinity = (1 + exp((V - 13) / (-12)))^(-0.5)
Component sarcolemmal_Ca_current
  values: g_Ca = 0.24 nanoS per picoF
  i_Ca = g_Ca * d * f * f_Ca * (V - 65)
Component sarcolemmal_Ca_current_d_gate
  values: d = 4.757e-06
  d(d)/dtime = (d_infinity - d) / tau_d
  d_infinity = (1 + exp((V + 10) / (-6)))^(-1)
  tau_d = (1 - exp((V + 10) / (-6.24))) / (0.035 * (V + 10) * (1 + exp((V + 10) / (-6.24))))
Component sarcolemmal_Ca_current_f_gate
  values: f = 0.9999
  d(f)/dtime = (f_infinity - f) / tau_f
  f_infinity = (1 + exp((V + 24.6) / 6.2))^(-1)
  tau_f = 400 * (1 + 4.5 * exp((-0.0007) * (V - 9)^2))^(-1)
Component sarcolemmal_Ca_current_f_Ca_gate
  values: f_Ca = 0.7484, tau_f_Ca = 2 millisecond
  d(f_Ca)/dtime = (f_Ca_infinity - f_Ca) / tau_f_Ca
  f_Ca_infinity = 0.29 + 0.8 * (1 + exp((Ca_i - 0.00012) / 6e-05))^(-1)
Component Ca_activated_Cl_current
  values: g_Cl_Ca = 0.3 nanoS per picoF
  i_Cl_Ca = g_Cl_Ca * q_Ca * (V - E_Cl)
  E_Cl = R * T / ((-1) * F) * ln(Cl_o / Cl_i)
Component Ca_activated_Cl_current_q_Ca_gate
  values: q_Ca = 0
  q_Ca_infinity = 1 - (1 + (Fn / 1.1e-10)^3)^(-1)
Component sodium_potassium_pump
  values: Km_Na_i = 10 millimolar, Km_K_o = 1.5 millimolar, i_NaK_max = 0.6 picoA per picoF
  i_NaK = i_NaK_max * f_NaK * 1 / (1 + (Km_Na_i / Na_i)^1.5) * K_o / (K_o + Km_K_o)
  f_NaK = (1 + 0.1245 * exp((-0.1) * F * V / (R * T)) + 0.0365 * sigma * exp(-F * V / (R * T)))^(-1)
  sigma = 1 / 7 * (exp(Na_o / 67.3) - 1)
Component Na_Ca_exchanger_current
  values: I_NaCa_max = 1600 picoA per picoF, K_mNa = 87.5 millimolar, K_mCa = 1.38 millimolar, K_sat = 0.1
  i_NaCa = I_NaCa_max * (exp(0.35 * F * V / (R * T)) * Na_i^3 * Ca_o - exp((-0.65) * F * V / (R * T)) * Na_o^3 * Ca_i) / ((K_mNa^3 + Na_o^3) * (K_mCa + Ca_o) * (1 + K_sat * exp((-0.65) * V * F / (R * T))))
Component background_currents
  values: g_B_Na = 0.000674 nanoS per picoF, g_B_Ca = 0.00113 nanoS per picoF
  i_B_Na = g_B_Na * (V - E_Na)
  i_B_Ca = g_B_Ca * (V - E_Ca)
  E_Ca = R * T / (2 * F) * ln(Ca_o / Ca_i)
Component Ca_pump_current
  values: i_p_Ca_max = 0.275 picoA per picoF
  i_p_Ca = i_p_Ca_max * Ca_i / (0.0005 + Ca_i)
Component Ca_release_current_from_JSR
  values: K_rel = 30 per millisecond, V_rel = 96.48 micrometre 3
  i_rel = K_rel * u^2 * v * w * (Ca_rel - Ca_i)
  Fn = 1e-12 * V_rel * i_rel - 5e-13 * (1 / (2 * F) * i_Ca - 1 / (5 * F) * i_NaCa)
Component Ca_release_current_from_JSR_u_gate
  values: u = 0
  d(u)/dtime = (u_infinity - u) / tau_u
  tau_u = 8
  u_infinity = (1 + exp((Fn - 3.4175e-13) / (-1.367e-15)))^(-1)
Component Ca_release_current_from_JSR_v_gate
  values: v = 1
  d(v)/dtime = (v_infinity - v) / tau_v
  tau_v = 1.91 + 2.09 * (1 + exp((Fn - 3.4175e-13) / (-1.367e-15)))^(-1)
  v_infinity = 1 - (1 + exp((Fn - 6.835e-14) / (-1.367e-15)))^(-1)
Component Ca_release_current_from_JSR_w_gate
  values: w = 0.9993
  d(w)/dtime = (w_infinity - w) / tau_w
  tau_w = (6 - 6 * exp((V - 7.9) / (-5))) / ((1 + 0.3 * exp((V - 7.9) / (-5))) * (V - 7.9))
  w_infinity = 1 - (1 + exp((V - 40) / (-17)))^(-1)
Component transfer_current_from_NSR_to_JSR
  values: tau_tr = 180 millisecond
  i_tr = (Ca_up - Ca_rel) / tau_tr
Component Ca_uptake_current_by_the_NSR
  values: I_up_max = 0.005 picoA per picoF, K_up = 0.00092 millimolar
  i_up = I_up_max / (1 + K_up / Ca_i)
Component Ca_leak_current_by_the_NSR
  values: Ca_up_max = 15 millimolar
  i_up_leak = I_up_max * Ca_up / Ca_up_max
Component Ca_buffers
  values: CMDN_max = 0.045 millimolar, TRPN_max = 0.35 millimolar, CSQN_max = 10 millimolar, Ca_CMDN = 0.001856 millimolar, Ca_TRPN = 0.007022 millimolar, Ca_CSQN = 6.432 millimolar
  d(Ca_CMDN)/dtime = 200 * Ca_i * (1 - Ca_CMDN / CMDN_max) - 0.476 * Ca_CMDN / CMDN_max
  J_Ca_CMDN = d(Ca_CMDN)/dtime
  d(Ca_TRPN)/dtime = 78.4 * Ca_i * (1 - Ca_TRPN / TRPN_max) - 0.392 * Ca_TRPN / TRPN_max
  J_Ca_TRPN = d(Ca_TRPN)/dtime
  d(Ca_CSQN)/dtime = 0.48 * Ca_rel * (1 - Ca_CSQN / CSQN_max) - 0.4 * Ca_CSQN / CSQN_max
  J_Ca_CSQN = d(Ca_CSQN)/dtime
Component intracellular_ion_concentrations
  values: Na_i = 11.75 millimolar, Ca_i = 0.0001024 millimolar, Cl_i = 29.26 millimolar, K_i = 138.4 millimolar, Ca_rel = 1.502 millimolar, Ca_up = 1.502 millimolar, V_i = 13668 micrometre 3, V_rel = 96.48 micrometre 3, V_up = 1109.52 micrometre 3
  d(Na_i)/dtime = ((-3) * i_NaK - (3 * i_NaCa + i_B_Na + i_Na)) / (V_i * F)
  d(K_i)/dtime = (2 * i_NaK - (i_K1 + i_to + i_Kur_d + i_Kr + i_Ks)) / (V_i * F)
  d(Cl_i)/dtime = i_Cl_Ca / (V_i * F)
  d(Ca_i)/dtime = (2 * i_NaCa - (i_p_Ca + i_Ca + i_B_Ca)) / (2 * V_i * F) + (V_up * (i_up_leak - i_up) + i_rel * V_rel) / V_i - (TRPN_max * J_Ca_TRPN + CMDN_max * J_Ca_CMDN)
  d(Ca_up)/dtime = i_up - (i_up_leak + i_tr * V_rel / V_up)
  d(Ca_rel)/dtime = i_tr - (i_rel + 31 * J_Ca_CSQN)
Component standard_ionic_concentrations
  values: Na_o = 140 millimolar, Ca_o = 1.8 millimolar, K_o = 5.4 millimolar, Cl_o = 132 millimolar

This is Mathematical analysis of canine atrial action potentials: rate, regional factors, and electrical remodeling (CellML model, repository Chaste/cellml).

Publication: PMID 11009464

This CellML runs in both OpenCell and COR but there are several unit inconsistencies. Further curation is required to get the model to run to recreate the published results.
ABSTRACT: Dogs have been used extensively to study atrial arrhythmias, but there are no published mathematical models of the canine atrial action potential (AP). To obtain insights into the ionic mechanisms governing canine atrial AP properties, we incorporated formulations of K(+), Na(+), Ca(2+), and Cl(-) currents, based on measurements in canine atrial myocytes, into a mathematical model of the AP. The rate-dependent behavior of model APs corresponded to experimental measurements and pointed to a central role for L-type Ca(2+) current inactivation in rate adaptation. Incorporating previously described regional ionic current variations into the model largely reproduced AP forms characteristic of the corresponding right atrial regions (appendage, pectinate muscle, crista terminalis, and atrioventricular ring). When ionic alterations induced by tachycardia-dependent remodeling were incorporated, the model reproduced qualitatively the AP features constituting the cellular substrate for atrial fibrillation. We conclude that this ionic model of the canine atrial AP agrees well with experimental measurements and gives potential insights into mechanisms underlying functionally important electrophysiological phenomena in canine atrium.
The complete original paper reference is cited below:
Mathematical analysis of canine atrial action potentials: rate, regional factors, and electrical remodeling, Rafael J. Ramirez, Stanley Nattel and Marc Courtemanche, 2000, American Journal of Physiology, 279, H1767-H1785. PubMed ID: 11009464